Ortholog: 2-dehydro-3-deoxy-D-arabinonate dehydratase
KEGG ortholog K14259
Symbol: kdaD, xacE, kdxD
EC: 4.2.1.141

## Reactions catalysed
  2-Dehydro-3-deoxy-D-xylonate <=> 2,5-Dioxopentanoate + H2O (R09186)

## Pathways
  Pentose and glucuronate interconversions (map00040)
  Ascorbate and aldarate metabolism (map00053)
  Metabolic pathways (map01100)

## Functional classification
  Enzymes > 4. Lyases > 4.2  Carbon-oxygen lyases > 4.2.1  Hydro-lyases > 4.2.1.141  2-dehydro-3-deoxy-D-arabinonate dehydratase

## Cross-references
  COG: COG3970

## References
  Brouns SJ et al. Identification of the missing links in prokaryotic pentose oxidation pathways: evidence for enzyme recruitment. J Biol Chem 281:27378-88 (2006) doi:10.1074/jbc.M605549200
  Johnsen U et al. D-xylose degradation pathway in the halophilic archaeon Haloferax volcanii. J Biol Chem 284:27290-303 (2009) doi:10.1074/jbc.M109.003814
